ARL5A: innate immunity interactions
Curated in InnateDB. Organism: Homo sapiens.

- ARL5A interacts with ELAVL1 (physical association; ARL5A rna). anti bait coimmunoprecipitation, epithelial cell, cervical cancer cell line, PMID 19322201